Organism: Homo sapiens
EC: 2.7.11.25
General function: Involved in protein serine/threonine kinase activity
Specific function: Component of a protein kinase signal transduction cascade. Mediates activation of the NF-kappa-B, AP1 and DDIT3 transcriptional regulators
Domains: Pkinase (PF00069), PB1 (PF00564)

## Associated metabolites
Magnesium; Adenosine triphosphate; ADP

## Gene Ontology
Function: protein serine/threonine kinase activity; protein kinase activity; atp binding; adenyl ribonucleotide binding; adenyl nucleotide binding; purine nucleoside binding; nucleoside binding; kinase activity; transferase activity, transferring phosphorus-containing groups; transferase activity; binding; catalytic activity
Process: metabolic process; cellular metabolic process; phosphorus metabolic process; phosphate metabolic process; phosphorylation; protein amino acid phosphorylation

## References
PMID 14702039, PMID 15489334, PMID 19690332, PMID 18691976, PMID 19369195, PMID 17924679, PMID 19413330, PMID 16625196, PMID 17974005, PMID 18220336, PMID 17344846, PMID 9006902, PMID 12912994, PMID 14661019, PMID 14743216

Protein: Mitogen-activated protein kinase kinase kinase 3 (gene MAP3K3, UniProt Q99759, HMDBP01142, locus 17q23.3); also called MAPK/ERK kinase kinase 3, MEK kinase 3, MEKK 3